MNXR205790: reaction in the MetaNetX namespace

Reaction: Hesperetin 3',7-O-diglucuronide (MNXM126435) [side 1] + H(+) (MNXM1) [side 1] + ADP (MNXM40333) [side 1] + phosphate (MNXM9) [side 1] = Hesperetin 3',7-O-diglucuronide (MNXM126435) [side 2] + ATP (MNXM3) [side 1] + H2O (WATER) [side 1]
Mass and charge balanced. Transport between compartments.
Compounds:
- Hesperetin 3',7-O-diglucuronide (MNXM126435; hmdb:HMDB0041742), C28H30O18, charge 0, SMILES COC1=CC=C(C2CC(=O)C3=C(C=C(O[C@@H]4O[C@H](C(=O)O)[C@@H](O)[C@H](O)[C@H]4O)C=C3O)O2)C=C1O[C@@H]1O[C@H](C(=O)O)[C@@H](O)[C@H](O)[C@H]1O
- H(+) (MNXM1; mnx:PROTON), H, charge 1, SMILES [H+]
- ADP (MNXM40333; chebi:456216), C10H12N5O10P2, charge -3, SMILES NC1=NC=NC2=C1N=CN2[C@@H]1O[C@H](COP(=O)([O-])OP(=O)([O-])[O-])[C@@H](O)[C@H]1O
- phosphate (MNXM9; chebi:43474), HO4P, charge -2, SMILES [H]OP(=O)([O-])[O-]
- ATP (MNXM3; chebi:30616), C10H12N5O13P3, charge -4, SMILES NC1=NC=NC2=C1N=CN2[C@@H]1O[C@H](COP(=O)([O-])OP(=O)([O-])OP(=O)([O-])[O-])[C@@H](O)[C@H]1O
- H2O (WATER; mnx:WATER), H2O, charge 0, SMILES [H]O[H]

The same reaction in each source database:
- VMH HST_37_DIGLCabc: Water [cytosol] + ATP [cytosol] + Hesperetin 3,7-Diglucuronide [extracellular] => h [cytosol] + ADP [cytosol] + hydrogenphosphate [cytosol] + Hesperetin 3,7-Diglucuronide [cytosol]
